ids (ZFIN:ZDB-GENE-061215-37)
Organism: Danio rerio
Type: Gene Ontology causal activity model

Annotated activities:
- ids has iduronate-2-sulfatase activity [direct assay: PMID 19761845]
- ids acts causally upstream of or within canonical Wnt signaling pathway (part of heart development) [mutant phenotype: PMID 28334757]
- ids acts causally upstream of or within heart trabecula formation [mutant phenotype: PMID 28334757]
- ids acts causally upstream of or within bone development [mutant phenotype: PMID 29648648]
- ids acts causally upstream of or within cartilage morphogenesis [mutant phenotype: PMID 19761845]
- ids acts causally upstream of or within fibroblast growth factor receptor signaling pathway [mutant phenotype: PMID 29648648]
- ids acts causally upstream of or within chordate embryonic development [mutant phenotype: PMID 19761845]
- ids acts causally upstream of or within smoothened signaling pathway [mutant phenotype: PMID 28334757]
- ids acts causally upstream of or within negative regulation of transforming growth factor beta receptor signaling pathway [mutant phenotype: PMID 19761845]
Other statements:
- ids (located in lysosome) [direct assay: PMID 19761845]